MNXR106149: Resistance-Nodulation-Cell Division (RND)

Reaction: hydrogencarbonate [side 1] + 2,4-dinitrophenyl-S-glutathione [side 1] + Leukotriene F4 cytosol [side 2] = hydrogencarbonate [side 2] + 2,4-dinitrophenyl-S-glutathione [side 2] + Leukotriene F4 cytosol [side 1]
Mass and charge balanced. Transport between compartments.
Compounds:
- hydrogencarbonate (MNXM1094693; chebi:17544), CHO3, charge -1, SMILES [H]OC(=O)[O-]
- 2,4-dinitrophenyl-S-glutathione (MNXM1101886; chebi:133977), C16H18N5O10S, charge -1, SMILES [NH3+][C@@H](CCC(=O)N[C@@H](CSC1=C([N+](=O)[O-])C=C([N+](=O)[O-])C=C1)C(=O)NCC(=O)[O-])C(=O)[O-]
- Leukotriene F4 cytosol (MNXM1104641; biggM:leuktrF4), C28H42N2O8S, charge -2, SMILES CCCCC/C=C\C/C=C\C=C\C=C\[C@@H](SC[C@H](NC(=O)CC[C@@H]([NH3+])C(=O)[O-])C(=O)[O-])[C@@H](O)CCCC(=O)[O-]
EC numbers: 2.A.60.1.5

The same reaction in each source database:
- BiGG r2252 (Resistance-Nodulation-Cell Division (RND)): Bicarbonate [extracellular] + Leukotriene F4 cytosol [cytosol] + S-glutathionyl-2-4-dinitrobenzene [extracellular] = Bicarbonate [cytosol] + Leukotriene F4 cytosol [extracellular] + S-glutathionyl-2-4-dinitrobenzene [cytosol]
